An enzyme

Name of this enzyme: Transferred to 2.3.3.7
EC 4.1.3.10
Class: Lyases > Carbon-carbon lyases > Oxo-acid-lyases

Comment:
* Transferred entry: 3-ethylmalate synthase. Now EC 2.3.3.7, 3-ethylmalate synthase

History:
* EC 4.1.3.10 created 1965, modified 1983, deleted 2002
